DRD2
Organism: Homo sapiens
Protein name: Dopamine receptor D2

Ligands in cell-cell communication lists:
1. GNAI2 (Guanine nucleotide-binding protein G(i) subunit alpha-2): listed by Baccin 2019 (via LIANA), CellTalkDB, Cellinker (via LIANA), EMBRACE (via LIANA), LIANA consensus, LRdb, OmniPath ligrecextra, Ramilowski 2015, iTALK; literature supported; PMID 10978845
2. DDC (Aromatic-L-amino-acid decarboxylase): listed by OmniPath ligrecextra, Pavlicev 2017
3. DDC+SLC18A1: listed by CellChatDB v2, OmniPath ligrecextra; Dopamine signalling; non-protein signaling; PMID 33750903, 35679960, 15521361
4. DDC+SLC18A2: listed by CellChatDB v2, OmniPath ligrecextra; Dopamine signalling; non-protein signaling; PMID 33750903, 35679960, 15521361
5. DDC+SLC6A3: listed by CellChatDB v2, OmniPath ligrecextra; Dopamine signalling; non-protein signaling; PMID 33750903, 35679960, 15521361
6. Dopamine: listed by MEBOCOST, MetaLinksDB; metabolite receptor; metabolite activation; metabolite binding; score 999; PMID 21070510, 10578238, 30967134, 17476365, 15084894, 20975260, 23717492, 17466074, 24772965, 23232665, 26015071, 29466326, 18192895, 19635551, 22876458, 19931559, 11979061, 18366720, 24834916, 23947671, 23266708, 15542698, 29992511, 9129716, 21592505, 10235293, 16403463, 19803686, 11256581, 12497624, 30651332, 24288745
7. (-)-Morphine: listed by MetaLinksDB; metabolite binding; score 548
8. 2-Arachidonyl Glycerol ether: listed by MetaLinksDB; metabolite binding; score 205
9. 5-HT-DOPA (made or released through DDC): listed by CellChatDB v2; SerotoninDopamin signalling; non-protein signaling
10. AGT (Angiotensinogen): listed by NicheNet v1; predicted
11. APLN (Apelin): listed by NicheNet v1; predicted
12. Acepromazine: listed by MetaLinksDB; metabolite binding; score 800; metabolite inhibition
13. Acetaldehyde: listed by MetaLinksDB; metabolite binding; score 322
14. Acetylcholine: listed by MetaLinksDB; metabolite activation; score 936
15. Adenosine: listed by MetaLinksDB; metabolite binding; score 940
16. Alfentanil: listed by MetaLinksDB; metabolite binding; score 273
17. Amantadine: listed by MetaLinksDB; metabolite binding; score 909; metabolite activation
18. Amitriptyline: listed by MetaLinksDB; metabolite binding; score 623
19. Amoxapine: listed by MetaLinksDB; metabolite binding; score 931; metabolite inhibition
20. Amphetamine: listed by MetaLinksDB; metabolite binding; score 922; score 942; metabolite activation
21. Anandamide: listed by MetaLinksDB; metabolite binding; score 298
22. C5 (Complement C5): listed by NicheNet v1; predicted
23. CCL19 (C-C motif chemokine 19): listed by NicheNet v1; predicted
24. CCL20 (C-C motif chemokine 20): listed by NicheNet v1; predicted
25. CCL21 (C-C motif chemokine 21): listed by NicheNet v1; predicted
26. CCL25 (C-C motif chemokine 25): listed by NicheNet v1; predicted
27. CCL27 (C-C motif chemokine 27): listed by NicheNet v1; predicted
28. CCL28 (C-C motif chemokine 28): listed by NicheNet v1; predicted
29. CCL5 (C-C motif chemokine 5): listed by NicheNet v1; predicted
30. CORT (Cortistatin): listed by NicheNet v1; predicted
31. CXCL10 (C-X-C motif chemokine 10): listed by NicheNet v1; predicted
32. CXCL11 (C-X-C motif chemokine 11): listed by NicheNet v1; predicted
33. CXCL12 (Stromal cell-derived factor 1): listed by NicheNet v1; predicted
34. CXCL13 (C-X-C motif chemokine 13): listed by NicheNet v1; predicted
35. CXCL16 (C-X-C motif chemokine 16): listed by NicheNet v1; predicted
36. CXCL2 (C-X-C motif chemokine 2): listed by NicheNet v1; predicted
37. CXCL3 (C-X-C motif chemokine 3): listed by NicheNet v1; predicted
38. CXCL5 (C-X-C motif chemokine 5): listed by NicheNet v1; predicted
39. CXCL6 (C-X-C motif chemokine 6): listed by NicheNet v1; predicted
40. CXCL9 (C-X-C motif chemokine 9): listed by NicheNet v1; predicted
41. Calcium: listed by MetaLinksDB; metabolite activation; score 900
42. Carvedilol: listed by MetaLinksDB; metabolite binding; score 614
43. Chlorpromazine: listed by MetaLinksDB; metabolite binding; score 991; metabolite inhibition
44. Ciprofloxacin: listed by MetaLinksDB; metabolite binding; score 282
45. Clenbuterol: listed by MetaLinksDB; metabolite binding; score 276
46. Cyclohexylamine: listed by MetaLinksDB; metabolite binding; score 307
47. D-Mannose: listed by MetaLinksDB; metabolite binding; score 322
48. DA (made or released through TH+DDC+SLC18A1+SLC18A2): listed by NeuronChatDB; Neurotransmitter
49. Desipramine: listed by MetaLinksDB; metabolite binding; score 893
50. Dopamine (made or released through DDC+SLC18A1): listed by CellPhoneDB v5; Signaling by Serotonin/Dopamine; ligand-receptor
51. Dopamine (made or released through DDC+SLC18A2): listed by CellPhoneDB v5; Signaling by Serotonin/Dopamine; ligand-receptor
52. Dopamine (made or released through DDC+SLC6A3): listed by CellPhoneDB v5; Signaling by Serotonin/Dopamine; ligand-receptor
53. Doxepin: listed by MetaLinksDB; metabolite binding; score 800; metabolite inhibition
54. Epinephrine: listed by MetaLinksDB; metabolite activation
55. Epinine: listed by MetaLinksDB; metabolite binding; score 332
56. FLNA (Filamin-A): listed by Cellinker (via LIANA)
57. GAL (Galanin peptides): listed by NicheNet v1; predicted
58. Glycine: listed by MetaLinksDB; metabolite binding; score 342
59. Histamine: listed by MetaLinksDB; metabolite binding; score 942; metabolite activation
60. INSL5 (Insulin-like peptide INSL5): listed by NicheNet v1; predicted
61. L-Dopa: listed by MetaLinksDB; metabolite binding; score 927; metabolite activation
62. MG(0:0/20:4(5Z,8Z,11Z,14Z)/0:0): listed by MetaLinksDB; metabolite binding; score 910
63. Maprotiline: listed by MetaLinksDB; metabolite binding; score 879
64. NPY (Pro-neuropeptide Y): listed by NicheNet v1; predicted
65. Norepinephrine: listed by MetaLinksDB; metabolite binding; score 990
66. Nortriptyline: listed by MetaLinksDB; metabolite binding; score 895; metabolite inhibition
67. Oxymetazoline: listed by MetaLinksDB; metabolite binding; score 270
68. PA(16:0/16:0): listed by MetaLinksDB; metabolite binding; score 322
69. PDYN (Proenkephalin-B): listed by NicheNet v1; predicted
70. PE(16:0/16:0): listed by MetaLinksDB; metabolite binding; score 322
71. PENK (Proenkephalin-A): listed by NicheNet v1; predicted
72. PF4 (Platelet factor 4): listed by NicheNet v1; predicted
73. PMCH (Pro-MCH): listed by NicheNet v1; predicted
74. PNOC (Prepronociceptin): listed by NicheNet v1; predicted
75. POMC (Pro-opiomelanocortin): listed by NicheNet v1; predicted
76. PPBP (Platelet basic protein): listed by NicheNet v1; predicted
77. PPY (Pancreatic polypeptide prohormone): listed by NicheNet v1; predicted
78. PYY (Peptide YY): listed by NicheNet v1; predicted
79. Palmitic acid: listed by MetaLinksDB; metabolite binding; score 467; metabolite activation
80. Pipotiazine: listed by MetaLinksDB; metabolite binding; score 955; metabolite inhibition
81. Polyoxyethylene 40 monostearate: listed by MetaLinksDB; metabolite binding; score 287
82. Prazosin: listed by MetaLinksDB; metabolite binding; score 477
83. Prostaglandin E1: listed by MetaLinksDB; metabolite binding; score 271
84. Prostaglandin E2: listed by MetaLinksDB; metabolite binding; score 936
85. RLN3 (Relaxin-3): listed by NicheNet v1; predicted
86. Retinal: listed by MetaLinksDB; metabolite binding; score 322
87. SAA1 (Serum amyloid A-1 protein): listed by NicheNet v1; predicted
88. SST (Somatostatin): listed by NicheNet v1; predicted
89. Serotonin: listed by MetaLinksDB; metabolite activation; metabolite binding; score 989
90. SerotoninDopamin (made or released through DDC): listed by CellPhoneDB v5; Signaling by Serotonin/Dopamine; ligand-receptor
91. TH (Tyrosine 3-monooxygenase): listed by HPMR (via LIANA)
92. Tamsulosin: listed by MetaLinksDB; metabolite binding; score 703
93. Thioproperazine: listed by MetaLinksDB; metabolite binding; score 951; metabolite inhibition
94. Thiothixene: listed by MetaLinksDB; metabolite binding; score 971; metabolite inhibition
95. Thymidine: listed by MetaLinksDB; metabolite binding; score 205
96. Trazodone: listed by MetaLinksDB; metabolite binding; score 338
97. Trehalose: listed by MetaLinksDB; metabolite binding; score 379
98. Valsartan: listed by MetaLinksDB; metabolite binding; score 417; metabolite activation
99. beta-Ionone: listed by MetaLinksDB; metabolite binding; score 322